hsdl1 (ZFIN:ZDB-GENE-041212-31)
Organism: Danio rerio
Type: Gene Ontology causal activity model

Annotated activities:
- hsdl1 has not steroid dehydrogenase activity [direct assay: PMID 19026618]
Other statements:
- hsdl1 (located in mitochondrion) [direct assay: PMID 19026618]